Arsenic Trioxide (part 7 of 26)
Homo sapiens, Comparative Toxicogenomics Database, MeSH D000077237

- Arsenic Trioxide inhibits the reaction [CTNNB1 protein results in decreased susceptibility to Bortezomib] (PMID 18485479)
- Arsenic Trioxide inhibits the reaction [Lithium Chloride results in increased expression of CTNNB1 protein] (PMID 28901456)
- Arsenic Trioxide promotes the reaction [Tretinoin results in decreased expression of CTNNB1 protein] (PMID 30093655)
- GRB10 protein promotes the reaction [[Arsenic Trioxide co-treated with apatinib] results in decreased expression of CTNNB1 protein] (PMID 39223679)
- ICG 001 affects the reaction [RORB protein affects the reaction [Arsenic Trioxide affects the expression of CTNNB1 protein]] (PMID 38797699)
- N-(4-methoxybenzyl)-N'-(5-nitro-1,3-thiazol-2-yl)urea inhibits the reaction [Arsenic Trioxide results in decreased expression of CTNNB1 protein] (PMID 32305283)
- PIN1 protein affects the reaction [Arsenic Trioxide results in decreased expression of CTNNB1 protein] (PMID 30093655)
- RORB protein affects the reaction [Arsenic Trioxide affects the expression of CTNNB1 protein] (PMID 38797699)
- Tretinoin promotes the reaction [Arsenic Trioxide results in decreased expression of CTNNB1 protein] (PMID 30093655)
- CTNND1 protein results in decreased susceptibility to Arsenic Trioxide (PMID 20707922)
- [Tretinoin co-treated with Arsenic Trioxide] results in increased expression of CTPS1 mRNA (PMID 15894607)
- [Arsenic Trioxide co-treated with Ascorbic Acid] results in decreased expression of CTPS2 mRNA (PMID 25555879)
- 3-methyladenine inhibits the reaction [[Arsenic Trioxide co-treated with lipopolysaccharide, Escherichia coli O111 B4] results in increased expression of CTSB protein] (PMID 30237538)
- Acetylcysteine inhibits the reaction [Arsenic Trioxide results in increased expression of CTSB mRNA] (PMID 29307831)
- [Arsenic Trioxide co-treated with lipopolysaccharide, Escherichia coli O111 B4] results in increased expression of CTSB protein (PMID 30237538)
- [Arsenic Trioxide co-treated with Silybin] results in decreased expression of CTSB mRNA (PMID 21969006)
- CA 074 methyl ester inhibits the reaction [[Arsenic Trioxide co-treated with lipopolysaccharide, Escherichia coli O111 B4] results in increased expression of CTSB protein] (PMID 30237538)
- Chloroquine inhibits the reaction [Arsenic Trioxide results in increased activity of CTSB protein] (PMID 30338810)
- Taurine inhibits the reaction [[Arsenic Trioxide co-treated with lipopolysaccharide, Escherichia coli O111 B4] results in increased expression of CTSB protein] (PMID 30237538)
- TFEB protein affects the reaction [Arsenic Trioxide results in increased expression of CTSB mRNA] (PMID 29307831)
- Arsenic Trioxide promotes the reaction [AG 1879 results in increased expression of CTSD protein] (PMID 23864846)
- [Tretinoin co-treated with Arsenic Trioxide] results in decreased expression of CTSG mRNA (PMID 15894607)
- [Tretinoin co-treated with Arsenic Trioxide] results in decreased expression of CTSH mRNA (PMID 15894607)
- Arsenic Trioxide inhibits the reaction [4-aminophenylarsenoxide binds to CTSL protein] (PMID 26598702)
- CTSL protein affects the susceptibility to [Arsenic Trioxide results in increased abundance of arsenite] (PMID 23968587)
- [CTSL protein affects the susceptibility to [Arsenic Trioxide results in increased abundance of arsenite]] which affects the expression of TP53 protein (PMID 23968587)
- [Tretinoin co-treated with Arsenic Trioxide] results in increased expression of CTTN mRNA (PMID 15894607)
- Arsenic Trioxide inhibits the reaction [CXCL12 protein results in increased expression of CXCR4 protein] (PMID 25047463)
- Arsenic Trioxide inhibits the reaction [CXCL12 protein results in increased phosphorylation of and results in increased degradation of NFKBIA protein] (PMID 25047463)
- RELA protein inhibits the reaction [Arsenic Trioxide inhibits the reaction [CXCL12 protein results in increased expression of CXCR4 protein]] (PMID 25047463)
- Acetylcysteine inhibits the reaction [Arsenic Trioxide results in increased expression of CXCL2 mRNA] (PMID 19350554)
- Acetylcysteine inhibits the reaction [Arsenic Trioxide promotes the reaction [lipopolysaccharide, E coli O55-B5 results in increased expression of CXCL8 mRNA]] (PMID 21777978)
- Arsenic Trioxide inhibits the reaction [lipopolysaccharide, E coli O55-B5 results in increased expression of CXCL8 mRNA] (PMID 21777978)
- Arsenic Trioxide promotes the reaction [lipopolysaccharide, E coli O55-B5 results in increased expression of CXCL8 mRNA] (PMID 21777978)
- Arsenic Trioxide promotes the reaction [lipopolysaccharide, E coli O55-B5 results in increased secretion of CXCL8 protein] (PMID 21777978)
- Dactinomycin inhibits the reaction [Arsenic Trioxide promotes the reaction [lipopolysaccharide, E coli O55-B5 results in increased expression of CXCL8 mRNA]] (PMID 21777978)
- Lipopolysaccharides promotes the reaction [Arsenic Trioxide results in increased expression of CXCL8 mRNA] (PMID 24140498)
- Lipopolysaccharides promotes the reaction [Arsenic Trioxide results in increased secretion of CXCL8 protein] (PMID 24140498)
- pyrazolanthrone inhibits the reaction [Arsenic Trioxide promotes the reaction [lipopolysaccharide, E coli O55-B5 results in increased secretion of CXCL8 protein]] (PMID 21777978)
- SB 203580 inhibits the reaction [Arsenic Trioxide promotes the reaction [lipopolysaccharide, E coli O55-B5 results in increased secretion of CXCL8 protein]] (PMID 21777978)
- [Tretinoin co-treated with Arsenic Trioxide] results in increased expression of CXCL8 mRNA (PMID 15894607)
- Arsenic Trioxide inhibits the reaction [Oxygen deficiency results in increased expression of CXCR4 mRNA] (PMID 25047463)
- Arsenic Trioxide inhibits the reaction [Oxygen deficiency results in increased expression of CXCR4 protein] (PMID 25047463)
- PPP2CA protein affects the reaction [Arsenic Trioxide results in decreased expression of CXCR4 protein] (PMID 25047463)
- RELA protein inhibits the reaction [Arsenic Trioxide results in decreased expression of CXCR4 protein] (PMID 25047463)
- [Tretinoin co-treated with Arsenic Trioxide] results in increased expression of CXXC5 mRNA (PMID 15894607)
- [Tretinoin co-treated with Arsenic Trioxide] results in increased expression of CYBB mRNA (PMID 15894607)
- [Arsenic Trioxide co-treated with Curcumin] results in increased expression of CYCS protein (PMID 27430728)
- [Arsenic Trioxide co-treated with esculetin] affects the localization of CYCS protein (PMID 19428345)
- pyrazolanthrone promotes the reaction [Arsenic Trioxide affects the localization of CYCS protein] (PMID 16972261)
- U 0126 promotes the reaction [Arsenic Trioxide affects the localization of CYCS protein] (PMID 16972261)
- [Tretinoin co-treated with Arsenic Trioxide] results in increased expression of CYFIP2 mRNA (PMID 15894607)
- Arsenic Trioxide inhibits the reaction [4-aminophenylarsenoxide binds to CYGB protein] (PMID 26598702)
- Arsenic Trioxide inhibits the reaction [Benzo(a)pyrene results in increased activity of CYP1A1 protein] (PMID 12490585)
- Arsenic Trioxide inhibits the reaction [Dioxins results in increased activity of CYP1A1 protein] (PMID 12490585)
- Arsenic Trioxide inhibits the reaction [Methylcholanthrene results in increased expression of and results in increased activity of CYP1A1 protein] (PMID 12490585)
- Arsenic Trioxide inhibits the reaction [Methylcholanthrene results in increased expression of CYP1A1 mRNA] (PMID 12490585)
- Arsenic Trioxide inhibits the reaction [Tetrachlorodibenzodioxin results in increased expression of and results in increased activity of CYP1A1 protein] (PMID 35872050)
- Arsenic Trioxide inhibits the reaction [Tetrachlorodibenzodioxin results in increased expression of CYP1A1 mRNA] (PMID 35872050)
- [Tretinoin co-treated with Arsenic Trioxide] results in increased expression of CYP1A1 mRNA (PMID 15894607)
- verlukast promotes the reaction [Arsenic Trioxide results in decreased activity of CYP1A1 protein] (PMID 12490585)
- Arsenic Trioxide inhibits the reaction [Tetrachlorodibenzodioxin results in increased expression of and results in increased activity of CYP1A2 protein] (PMID 35872050)
- Arsenic Trioxide inhibits the reaction [Tetrachlorodibenzodioxin results in increased expression of CYP1A2 mRNA] (PMID 35872050)
- Resveratrol inhibits the reaction [Arsenic Trioxide results in decreased expression of CYP1B1 protein] (PMID 29876539)
- [Tretinoin co-treated with Arsenic Trioxide] results in decreased expression of CYP1B1 mRNA (PMID 15894607)
- Arsenic Trioxide inhibits the reaction [Cholecalciferol results in increased expression of CYP24A1 mRNA] (PMID 16184197)
- [Arsenic Trioxide results in decreased expression of CYP24A1] which results in increased activity of paricalcitol (PMID 15781666)
- Arsenic Trioxide inhibits the reaction [4-aminophenylarsenoxide binds to CYP2D6 protein] (PMID 26598702)
- CYP2J2 protein results in decreased susceptibility to Arsenic Trioxide (PMID 20707922)
- Arsenic Trioxide inhibits the reaction [Rifampin results in increased expression of CYP3A4 protein] (PMID 16184197)
- Arsenic Trioxide inhibits the reaction [4-aminophenylarsenoxide binds to CYP3A43 protein] (PMID 26598702)
- Arsenic Trioxide inhibits the reaction [SP1 protein binds to CYTL1 promoter] (PMID 15761015)
- [Tretinoin co-treated with Arsenic Trioxide] results in decreased expression of CYTL1 mRNA (PMID 15894607)
- Arsenic Trioxide inhibits the reaction [4-aminophenylarsenoxide binds to CZIB protein] (PMID 26598702)
- [Arsenic Trioxide results in decreased methylation of DACT1 promoter] which results in increased expression of DACT1 mRNA (PMID 21176356, 21176356)
- [Tretinoin co-treated with Arsenic Trioxide] results in decreased expression of DAG1 mRNA (PMID 15894607)
- TP73 protein affects the reaction [Arsenic Trioxide results in increased expression of DAPK2 mRNA] (PMID 28978663)
- TP73 protein affects the reaction [Arsenic Trioxide results in increased expression of DAPK2 protein] (PMID 28978663)
- Arsenic Trioxide inhibits the reaction [4-aminophenylarsenoxide binds to DARS1 protein] (PMID 26598702)
- Arsenic Trioxide affects the reaction [NR3C1 protein modified form binds to DAXX protein] (PMID 17081986)
- Arsenic Trioxide affects the reaction [PML protein modified form binds to DAXX protein] (PMID 17081986)
- Arsenic Trioxide inhibits the reaction [[DAXX protein binds to NR3C1 protein] which binds to TSC22D3 promoter] (PMID 17081986)
- benzoylcarbonyl-aspartyl-glutamyl-valyl-aspartyl-fluoromethyl ketone inhibits the reaction [Arsenic Trioxide results in increased cleavage of DBNL protein] (PMID 15637062)
- [Arsenic Trioxide co-treated with apatinib] results in decreased expression of DCN mRNA (PMID 39223679)
- DCP2 protein results in increased susceptibility to Arsenic Trioxide (PMID 20707922)
- Arsenic Trioxide inhibits the reaction [4-aminophenylarsenoxide binds to DCTD protein] (PMID 26598702)
- Arsenic Trioxide inhibits the reaction [4-aminophenylarsenoxide binds to DCUN1D3 protein] (PMID 26598702)
- Arsenic Trioxide inhibits the reaction [4-aminophenylarsenoxide binds to DDI2 protein] (PMID 26598702)
- Acetylcysteine inhibits the reaction [Arsenic Trioxide promotes the reaction [Resveratrol results in increased expression of DDIT3 protein]] (PMID 26772155)
- Acetylcysteine inhibits the reaction [Arsenic Trioxide results in increased expression of DDIT3 protein] (PMID 26772155)
- Acetylcysteine inhibits the reaction [Resveratrol promotes the reaction [Arsenic Trioxide results in increased expression of DDIT3 protein]] (PMID 26772155)
- Arsenic Trioxide promotes the reaction [nilotinib results in increased expression of DDIT3 mRNA] (PMID 23883479)
- Arsenic Trioxide promotes the reaction [Resveratrol results in increased expression of DDIT3 protein] (PMID 26772155)
- Atrazine promotes the reaction [Arsenic Trioxide results in increased expression of DDIT3 mRNA] (PMID 11678611)
- DDIT3 affects the reaction [Arsenic Trioxide results in increased expression of TNFRSF10B] (PMID 19939880)
- DDIT3 affects the susceptibility to Arsenic Trioxide (PMID 18172319)
- DDIT3 mutant form inhibits the reaction [Arsenic Trioxide results in increased expression of TNFRSF10B protein] (PMID 18172319)
- DDIT3 results in increased susceptibility to [Arsenic Trioxide co-treated with TNFSF10] (PMID 18172319)
- MT2A protein promotes the reaction [Arsenic Trioxide results in increased expression of DDIT3 protein] (PMID 23664956)
- Resveratrol promotes the reaction [Arsenic Trioxide results in increased expression of DDIT3 protein] (PMID 26772155)
- sulforaphane promotes the reaction [Arsenic Trioxide results in increased expression of DDIT3 protein] (PMID 22922937)
- Arsenic Trioxide inhibits the reaction [4-aminophenylarsenoxide binds to DDT protein] (PMID 26598702)
- Arsenic Trioxide inhibits the reaction [4-aminophenylarsenoxide binds to DDX1 protein] (PMID 26598702)
- [sanguinarine co-treated with Arsenic Trioxide] results in increased expression of DEDD2 mRNA (PMID 24345465)
- [Tretinoin co-treated with Arsenic Trioxide] results in increased expression of DEFA3 mRNA (PMID 15894607)
- [Tretinoin co-treated with Arsenic Trioxide] results in increased expression of DEFA4 mRNA (PMID 15894607)
- [Arsenic Trioxide co-treated with apatinib] results in decreased expression of DEPTOR mRNA (PMID 39223679)
- Arsenic Trioxide inhibits the reaction [4-aminophenylarsenoxide binds to DFFA protein] (PMID 26598702)
- Arsenic Trioxide inhibits the reaction [4-aminophenylarsenoxide binds to DFFB protein] (PMID 26598702)
- Arsenic Trioxide inhibits the reaction [4-aminophenylarsenoxide binds to DHRS1 protein] (PMID 26598702)
- [Tretinoin co-treated with Arsenic Trioxide] results in increased expression of DHRS9 mRNA (PMID 15894607)
- [Arsenic Trioxide co-treated with Curcumin] results in increased expression of DIABLO protein (PMID 27430728)
- DLK1 protein affects the susceptibility to Arsenic Trioxide (PMID 18575777)
- Arsenic Trioxide inhibits the reaction [4-aminophenylarsenoxide binds to DNAJA4 protein] (PMID 26598702)
- KNK 437 inhibits the reaction [Arsenic Trioxide results in increased expression of DNAJB1 protein] (PMID 20724260)
- Arsenic Trioxide inhibits the reaction [4-aminophenylarsenoxide binds to DNAJB11 protein] (PMID 26598702)
- [Tretinoin co-treated with Arsenic Trioxide] results in decreased expression of DNAJB9 mRNA (PMID 15894607)
- Arsenic Trioxide inhibits the reaction [4-aminophenylarsenoxide binds to DNAJC7 protein] (PMID 26598702)
- [Arsenic Trioxide co-treated with nilotinib] affects the expression of DNM2 mRNA (PMID 28786057)
- Arsenic Trioxide inhibits the reaction [DNMT1 protein binds to ESR1 promoter] (PMID 22558281)
- Arsenic Trioxide promotes the reaction [Azacitidine results in decreased expression of DNMT1 protein] (PMID 28901456)
- S-Adenosylmethionine inhibits the reaction [Arsenic Trioxide inhibits the reaction [DNMT1 protein binds to ESR1 promoter]] (PMID 22558281)
- S-Adenosylmethionine inhibits the reaction [Arsenic Trioxide results in decreased expression of DNMT1 protein] (PMID 22558281)
- [[Arsenic Trioxide results in increased expression of DNMT3A protein] which results in increased methylation of MEG3 promoter] which results in decreased expression of MEG3 protein (PMID 37424815)
- S-Adenosylmethionine inhibits the reaction [Arsenic Trioxide results in decreased expression of DNMT3A protein] (PMID 22558281)
- Arsenic Trioxide inhibits the reaction [4-aminophenylarsenoxide binds to DNMT3L protein] (PMID 26598702)
- Arsenic Trioxide inhibits the reaction [4-aminophenylarsenoxide binds to DOK3 protein] (PMID 26598702)
- Arsenic Trioxide inhibits the reaction [4-aminophenylarsenoxide binds to DPH2 protein] (PMID 26598702)
- DSC2 protein results in decreased susceptibility to Arsenic Trioxide (PMID 20707922)
- DSG2 protein results in decreased susceptibility to Arsenic Trioxide (PMID 20707922)
- Arsenic Trioxide inhibits the reaction [4-aminophenylarsenoxide binds to DYNC2I2 protein] (PMID 26598702)
- DYRK1A protein results in increased susceptibility to Arsenic Trioxide (PMID 20707922)
- Arsenic Trioxide inhibits the reaction [TP53 protein binds to E2F1 protein] (PMID 34042274)
- Arsenic Trioxide promotes the reaction [RB1 protein binds to E2F1 protein] (PMID 34042274)
- TP53 protein promotes the reaction [Arsenic Trioxide results in decreased expression of E2F1 protein] (PMID 34042274)
- E2F3 protein results in increased susceptibility to Arsenic Trioxide (PMID 20707922)
- ECI1 protein results in decreased susceptibility to Arsenic Trioxide (PMID 20707922)
- [Arsenic Trioxide results in decreased methylation of ECRG4 promoter] which results in increased expression of ECRG4 mRNA (PMID 22325214, 22325214)
- Arsenic Trioxide promotes the reaction [nilotinib results in increased expression of EDEM1 mRNA] (PMID 23883479)
- [Tretinoin co-treated with Arsenic Trioxide] results in decreased expression of EEF1A1 protein (PMID 15894607)
- EEF1A2 protein results in decreased susceptibility to Arsenic Trioxide (PMID 20707922)
- Arsenic Trioxide inhibits the reaction [4-aminophenylarsenoxide binds to EEF1AKMT1 protein] (PMID 26598702)
- Arsenic Trioxide inhibits the reaction [4-aminophenylarsenoxide binds to EEF1B2 protein] (PMID 26598702)
- [Tretinoin co-treated with Arsenic Trioxide] results in decreased expression of EEF1B2 protein (PMID 15894607)
- Arsenic Trioxide inhibits the reaction [4-aminophenylarsenoxide binds to EEF1D protein] (PMID 26598702)
- [Tretinoin co-treated with Arsenic Trioxide] results in decreased expression of EEF1D protein (PMID 15894607)
- Arsenic Trioxide inhibits the reaction [4-aminophenylarsenoxide binds to EEF1E1 protein] (PMID 26598702)
- EEFSEC gene mutant form results in decreased susceptibility to Arsenic Trioxide (PMID 30815697)
- Arsenic Trioxide inhibits the reaction [4-aminophenylarsenoxide binds to EFCAB13 protein] (PMID 26598702)
- [Arsenic Trioxide co-treated with Pamidronate] promotes the reaction [EGF protein results in increased phosphorylation of EGFR protein] (PMID 32337366)
- Arsenic Trioxide promotes the reaction [EGF protein results in increased phosphorylation of EGFR protein] (PMID 32337366)
- 4-amino-5-(4-methylphenyl)-7-(tert-butyl)pyrazolo(3,4-d)pyrimidine inhibits the reaction [Arsenic Trioxide results in increased phosphorylation of EGFR protein] (PMID 22532027)
- Arsenic Trioxide promotes the reaction [EGFR protein mutant form binds to SQSTM1 protein] (PMID 30237564)
- Arsenic Trioxide results in decreased expression of and results in decreased phosphorylation of EGFR protein (PMID 30237564)
- Arsenic Trioxide results in increased phosphorylation of and results in increased activity of EGFR protein (PMID 15961274, 23548265)
- bafilomycin A1 inhibits the reaction [Arsenic Trioxide results in decreased expression of EGFR protein] (PMID 30237564)
- Cycloheximide promotes the reaction [Arsenic Trioxide results in decreased expression of EGFR protein] (PMID 30237564)
- EGFR protein affects the susceptibility to Arsenic Trioxide (PMID 29535630)
- EGFR protein mutant form affects the susceptibility to Arsenic Trioxide (PMID 30237564)
- Erlotinib Hydrochloride inhibits the reaction [Arsenic Trioxide results in increased phosphorylation of and results in increased activity of EGFR protein] (PMID 23548265)
- NCF2 mutant form inhibits the reaction [Arsenic Trioxide results in increased phosphorylation of EGFR protein] (PMID 22532027)
- SQSTM1 protein affects the reaction [Arsenic Trioxide results in decreased expression of EGFR protein] (PMID 30237564)
- SQSTM1 protein inhibits the reaction [Arsenic Trioxide results in decreased expression of EGFR protein] (PMID 30237564)
- [Zidovudine co-treated with Arsenic Trioxide] results in increased expression of EGR1 mRNA (PMID 29910624)
- Acetylcysteine inhibits the reaction [Arsenic Trioxide results in decreased expression of EGR2 mRNA] (PMID 19350554)
- Arsenic Trioxide promotes the reaction [MSI1 protein binds to EIF2AK2 protein modified form] (PMID 29486283)
- EIF2AK2 protein affects the reaction [Arsenic Trioxide promotes the reaction [MSI1 protein results in increased expression of KLF4 protein]] (PMID 29486283)
- EIF2AK2 protein affects the reaction [Arsenic Trioxide promotes the reaction [MSI1 protein results in increased expression of MYC protein]] (PMID 29486283)
- EIF2AK2 protein affects the reaction [Arsenic Trioxide promotes the reaction [MSI1 protein results in increased expression of POU5F1 protein]] (PMID 29486283)
- EIF2AK2 protein affects the reaction [Arsenic Trioxide promotes the reaction [MSI1 protein results in increased expression of SOX2 protein]] (PMID 29486283)
- EIF2AK2 protein affects the reaction [Arsenic Trioxide results in increased expression of KLF4 protein] (PMID 29486283)
- EIF2AK2 protein affects the reaction [Arsenic Trioxide results in increased expression of MYC protein] (PMID 29486283)
- EIF2AK2 protein affects the reaction [Arsenic Trioxide results in increased expression of POU5F1 protein] (PMID 29486283)
- EIF2AK2 protein affects the reaction [Arsenic Trioxide results in increased expression of SOX2 protein] (PMID 29486283)
- EIF2AK2 protein affects the reaction [MSI1 protein promotes the reaction [Arsenic Trioxide results in increased phosphorylation of EIF2S1 protein]] (PMID 29486283)
- EIF2S1 protein affects the reaction [MSI1 protein promotes the reaction [Arsenic Trioxide results in increased phosphorylation of EIF2AK2 protein]] (PMID 29486283)
- MSI1 protein promotes the reaction [Arsenic Trioxide results in increased phosphorylation of EIF2AK2 protein] (PMID 29486283)
- sulforaphane promotes the reaction [Arsenic Trioxide results in increased expression of EIF2AK3 protein modified form] (PMID 22922937)
- 7-methyl-5-(1-((3-(trifluoromethyl)phenyl)acetyl)-2,3-dihydro-1H-indol-5-yl)-7H-pyrrolo(2,3-d)pyrimidin-4-amine inhibits the reaction [Arsenic Trioxide results in increased phosphorylation of EIF2S1 protein] (PMID 34560123)
- Arsenic Trioxide promotes the reaction [MSI1 protein binds to EIF2S1 protein modified form] (PMID 29486283)
- EIF2S1 protein affects the reaction [Arsenic Trioxide promotes the reaction [MSI1 protein results in increased expression of KLF4 protein]] (PMID 29486283)
- EIF2S1 protein affects the reaction [Arsenic Trioxide promotes the reaction [MSI1 protein results in increased expression of MYC protein]] (PMID 29486283)
- EIF2S1 protein affects the reaction [Arsenic Trioxide promotes the reaction [MSI1 protein results in increased expression of POU5F1 protein]] (PMID 29486283)
- EIF2S1 protein affects the reaction [Arsenic Trioxide promotes the reaction [MSI1 protein results in increased expression of SOX2 protein]] (PMID 29486283)
- MSI1 protein promotes the reaction [Arsenic Trioxide results in increased phosphorylation of EIF2S1 protein] (PMID 29486283)
- sulforaphane promotes the reaction [Arsenic Trioxide results in increased expression of EIF2S1 protein modified form] (PMID 22922937)
- [Arsenic Trioxide co-treated with Tretinoin] results in decreased expression of EIF2S3B mRNA (PMID 38179723)
- [Tretinoin co-treated with Arsenic Trioxide] results in decreased expression of EIF4A1 protein (PMID 15894607)
- [Arsenic Trioxide co-treated with Ascorbic Acid] results in decreased expression of EIF4A2P4 mRNA (PMID 25555879)
- Arsenic Trioxide inhibits the reaction [4-aminophenylarsenoxide binds to EIF4B protein] (PMID 26598702)
- [Arsenic Trioxide results in increased phosphorylation of and results in increased activity of MKNK1 protein] which results in increased phosphorylation of EIF4E protein (PMID 18299328)
- CGP 57380 inhibits the reaction [Arsenic Trioxide results in increased phosphorylation of and results in increased activity of EIF4E protein] (PMID 18299328)
- CGP 57380 inhibits the reaction [[Arsenic Trioxide results in increased phosphorylation of and results in increased activity of MKNK1 protein] which results in increased phosphorylation of EIF4E protein] (PMID 18299328)
- CGP 57380 inhibits the reaction [Arsenic Trioxide results in increased phosphorylation of EIF4E protein] (PMID 29042487)
- MAPK14 protein promotes the reaction [Arsenic Trioxide results in increased phosphorylation of and results in increased activity of EIF4E protein] (PMID 18299328)
- MKNK1 protein affects the reaction [Arsenic Trioxide results in increased phosphorylation of EIF4E protein] (PMID 29042487)
- MKNK1 protein promotes the reaction [Arsenic Trioxide results in increased phosphorylation of and results in increased activity of EIF4E protein] (PMID 18299328)
- MKNK2 protein promotes the reaction [Arsenic Trioxide results in increased phosphorylation of and results in increased activity of EIF4E protein] (PMID 18299328)
- U 0126 inhibits the reaction [Arsenic Trioxide results in increased phosphorylation of and results in increased activity of EIF4E protein] (PMID 18299328)
- [Arsenic Trioxide co-treated with apatinib] results in decreased expression of EIF4E1B mRNA (PMID 39223679)
- Arsenic Trioxide inhibits the reaction [Sorafenib results in increased phosphorylation of EIF4EBP1 protein] (PMID 25416439)
- [Tretinoin co-treated with Arsenic Trioxide] results in increased expression of EIF4G1 mRNA (PMID 15894607)
- Arsenic Trioxide promotes the reaction [ELAVL1 protein binds to TGIF1 promoter] (PMID 21649584)
- [Arsenic Trioxide promotes the reaction [ELAVL1 protein binds to TGIF1 promoter]] which results in decreased degradation of TGIF1 promoter (PMID 21649584)
- ELF3 protein results in decreased susceptibility to Arsenic Trioxide (PMID 20707922)
- 2-(2-amino-3-methoxyphenyl)-4H-1-benzopyran-4-one inhibits the reaction [Arsenic Trioxide results in increased phosphorylation of ELK1 protein] (PMID 32683294)
- [Arsenic Trioxide co-treated with Ascorbic Acid] results in decreased expression of ELP6 mRNA (PMID 25555879)
- Arsenic Trioxide promotes the reaction [Ascorbic Acid results in decreased expression of ENO1 mRNA] (PMID 38160894)
- Arsenic Trioxide promotes the reaction [Ascorbic Acid results in decreased expression of ENO1 protein] (PMID 38160894)
- [Ascorbic Acid co-treated with Arsenic Trioxide] results in decreased expression of ENO1 protein (PMID 38160894)
- Ascorbic Acid promotes the reaction [Arsenic Trioxide results in decreased expression of ENO1 mRNA] (PMID 38160894)
- Ascorbic Acid promotes the reaction [Arsenic Trioxide results in decreased expression of ENO1 protein] (PMID 38160894)
- Arsenic Trioxide promotes the reaction [EP300 protein binds to and results in increased acetylation of TP73 protein] (PMID 15031205)
- EPB41L1 protein results in decreased susceptibility to Arsenic Trioxide (PMID 20707922)
- EPCAM protein results in decreased susceptibility to Arsenic Trioxide (PMID 20707922)
- ERCC6 protein affects the susceptibility to Arsenic Trioxide (PMID 22280988)
- afimoxifene inhibits the reaction [[Arsenic Trioxide results in increased expression of ESR1 protein] which results in increased expression of GREB1 mRNA] (PMID 22558281)
- afimoxifene inhibits the reaction [[Arsenic Trioxide results in increased expression of ESR1 protein] which results in increased expression of TFF1 mRNA] (PMID 22558281)
- Arsenic Trioxide promotes the reaction [Estradiol results in decreased expression of ESR1 mRNA] (PMID 15283693)
- Arsenic Trioxide promotes the reaction [Estradiol results in decreased expression of ESR1 protein] (PMID 15283693)
- [Arsenic Trioxide results in decreased methylation of ESR1 promoter] which results in increased expression of ESR1 mRNA (PMID 21687957, 21687957)
- [Arsenic Trioxide results in increased expression of ESR1 protein] which results in increased expression of GREB1 mRNA (PMID 22558281)
- [Arsenic Trioxide results in increased expression of ESR1 protein] which results in increased expression of TFF1 mRNA (PMID 22558281)
- [Arsenic Trioxide results in increased expression of ESR1 protein] which results in increased susceptibility to Estradiol (PMID 22558281)
- Estradiol promotes the reaction [Arsenic Trioxide results in decreased expression of ESR1 mRNA] (PMID 15283693)
- Estradiol promotes the reaction [Arsenic Trioxide results in decreased expression of ESR1 protein] (PMID 15283693)
- Fulvestrant inhibits the reaction [[Arsenic Trioxide results in increased expression of ESR1 protein] which results in increased expression of GREB1 mRNA] (PMID 22558281)
- Fulvestrant inhibits the reaction [[Arsenic Trioxide results in increased expression of ESR1 protein] which results in increased expression of TFF1 mRNA] (PMID 22558281)
- S-Adenosylmethionine inhibits the reaction [Arsenic Trioxide results in decreased methylation of ESR1 promoter] (PMID 22558281)
- S-Adenosylmethionine inhibits the reaction [Arsenic Trioxide results in increased expression of ESR1 mRNA] (PMID 22558281)
- S-Adenosylmethionine inhibits the reaction [Arsenic Trioxide results in increased expression of ESR1 protein] (PMID 22558281)
- S-Adenosylmethionine inhibits the reaction [[Arsenic Trioxide results in increased expression of ESR1 protein] which results in increased expression of GREB1 mRNA] (PMID 22558281)
- S-Adenosylmethionine inhibits the reaction [[Arsenic Trioxide results in increased expression of ESR1 protein] which results in increased expression of TFF1 mRNA] (PMID 22558281)
- [Arsenic Trioxide co-treated with Bortezomib] results in decreased expression of ESR2 mRNA (PMID 25913414)
- ETHE1 protein results in decreased susceptibility to Arsenic Trioxide (PMID 20707922)
